# Xaliproden
KEGG drug group DG01008

## Members
  D06327  Xaliproden (USAN)
  D01537  Xaliproden hydrochloride (JAN)

## Comment
  ATC code: N07XX03
